Curated chemical-gene interactions, Comparative Toxicogenomics Database
Organism: Gallus gallus

Effects on cell and tissue processes:
- [Thiram affects amino acid metabolic process] which results in decreased abundance of the compound, in Heart (PMID 36288636)

Compound: Threonine (MeSH D013912)
